A compound

## Properties
  Formula: C12H6Cl4
  Exact mass: 289.9224
  Mol weight: 291.988

Name of this compound: 2,3,4,4'-Tetrachlorobiphenyl
KEGG compound C14361
Also called: PCB 60

## Cross-references
  CAS: 33025-41-1
  PubChem: 17395361
  ChEBI: 34218
  NIKKAJI: J397.566E
